MNXR116379: RXN-10449.c

Reaction: diphosphate + a jasmonoyl-glutamine + H(+) + AMP = L-glutamine + ATP + a jasmonate
Mass and charge balanced.
EC numbers: 6.3.-.-; 6.3.2.52 (jasmonoyl--L-amino acid ligase)

The same reaction in each source database:
- MetaCyc RXN-10449: a jasmonate + L-glutamine + ATP => a jasmonoyl-glutamine + AMP + diphosphate + H+
- ModelSEED rxn20922 (RXN-10449.c): ATP + L-Glutamine + Jasmonic-Acids = PPi + AMP + 2 H+ + Jasmonoyl-Glutamines
